Organism: Arabidopsis thaliana
Source: AraCyc 15.0

Reactions in order:
1. a triglyceride + H2O => a 1,2-diglyceride + a fatty acid + H+ (EC 3.1.1.3)
   enzyme: triacylglycerol lipase, encoded by AT2G23540.1, AT5G42170.1, AT3G07400.1, AT1G71250.1, AT1G20132.1, AT5G08460.1, AT5G33370.1, AT1G18460.1, AT1G75880.1, AT1G59030.1, AT1G73610.1, AT4G16230.1, AT1G75930.1, AT1G33811.1, AT5G14180.1, AT4G00500.1, AT5G18630.1, AT1G33270.1, AT1G75910.1, AT5G03810.1, AT2G04570.1, AT1G23330.1, AT5G63170.1, AT3G43570.1, AT4G26790.1, AT2G30310.1, AT4G33180.1, AT5G41890.1, AT2G24560.1, AT5G55050.1, AT5G17720.1, AT2G40250.1, AT4G39955.1, AT1G20130.1, AT1G58725.1, AT3G16370.1, AT5G15720.1, AT2G31540.1, AT5G22810.1, AT3G14820.1, AT1G10740.1, AT1G29660.1, AT5G67050.1, AT4G18970.2, AT1G59406.1, AT5G18430.1, AT1G71691.2, AT5G45960.1, AT1G75900.1, AT1G58430.1, AT3G53100.1, AT5G45670.1, AT2G03980.1, AT2G44970.1, AT1G56630.1, AT2G30220.1, AT5G37690.1, AT5G42930.1, AT3G57140.1, AT1G30370.1, AT1G74460.1, AT1G06990.1, AT1G20135.1, AT2G42990.1, AT4G28780.1, AT1G23500.1, AT1G75920.1, AT1G73920.1, AT3G04290.1, AT3G14360.1, AT5G37710.1, AT1G18360.1, AT3G43550.1, AT2G31550.1, AT5G09430.1, AT1G20120.1, AT3G50400.1; evidence: computational
   enzyme: triacylglycerol lipase, encoded by AT2G31690.1; located in chloroplast; evidence: experimental, PMID 17259290
   enzyme: triacylglycerol lipase, encoded by AT2G30550.2, AT4G16820.1, AT1G05800.1, AT1G06800.1; located in chloroplast; evidence: experimental, PMID 19682287
   enzyme: triacylglycerol lipase, encoded by AT1G51440.1; evidence: experimental, PMID 19682287
   enzyme: TGL1, encoded by AT2G04020.2, AT4G16233.1, AT5G18640.2, AT1G58525.1, AT1G75890.3, AT4G10950.2, AT5G03820.2, AT1G05790.3, AT1G45201.3, AT1G29670.2; evidence: computational
   enzyme: triacylglycerol lipase, encoded by AT2G15230.1; evidence: experimental, PMID 16226259
   enzyme: triacylglycerol lipase, encoded by AT5G04040.1; evidence: experimental, PMID 16473965
2. a 1,2-diglyceride + H2O => a 2-acylglycerol + a fatty acid + H+ (EC 3.1.1.34, 3.1.1.79)
   enzyme: diacylglycerol lipase, encoded by AT2G42450.1, AT3G14075.1, AT3G49050.1, AT4G16070.3; evidence: computational
3. a 2-acylglycerol => a 1-monoglyceride (spontaneous)
4. a 1-monoglyceride + H2O => a fatty acid + glycerol + H+ (EC 3.1.1.23)
   enzyme: monoacylglycerol lipase, encoded by AT4G18550.2, AT2G31100.1, AT1G06250.1; evidence: computational
   enzyme: acylglycerol lipase, encoded by AT1G78210.1, AT2G18360.1, AT3G44510.2, AT1G72620.1, AT4G36610.1, AT4G17150.1, AT1G08310.2; evidence: computational

Genes (109): AT2G23540, AT5G42170, AT3G07400, AT1G71250, AT1G20132, AT5G08460, AT5G33370, AT1G18460, AT1G75880, AT1G59030, AT1G73610, AT4G16230, EXL6, AT1G33811, AT2G31690, AT2G30550, MPL1, AT4G00500, AT5G18630, AT1G51440, AT1G33270, AT2G04020, EXL4, AT5G03810, AT2G04570, AT1G23330, AT5G63170, AT4G16233, AT5G18640, AT3G43570, AT1G58525, AT4G26790, LIP1, AT2G30310, AT4G33180, AT5G41890, AT1G75890, AT2G24560, AT5G55050, PLA-I{beta]2, AT5G17720, AT2G40250, AT4G39955, AT1G20130, AT1G58725, AT4G10950, AT3G16370, GLIP7, AT2G31540, AT5G22810, AT3G14820, AT1G10740, AT1G29660, DGL, AT5G67050, AT4G18970, AT1G59406, AT5G18430, AT1G71691, AT5G45960, AT1G75900, AT5G03820, RXF26, AT3G53100, AT5G45670, AT2G03980, PLA-I{gamma}1, AT2G44970, AT1G56630, AT2G30220, AT5G37690, AT5G42930, SDP1-LIKE, DLAH, AT1G74460, AT1G05790, AT1G06990, AT1G20135, AT2G42990, AT4G28780, AT1G23500, AT1G75920, TLL1, AT1G73920, LTL1, AT3G14360, AT5G37710, AT1G18360, AT3G43550, AT2G31550, AT1G29670, SDP1, AT5G09430, AT1G20120, AT3G50400, AT2G42450, AT3G14075, AT3G49050, AT4G16070, DSEL, AT1G78210, AT2G18360, AT3G44510, AT1G72620, AT4G36610, AT2G31100, AT1G06250, AT4G17150, AT1G08310

Pathway name: triacylglycerol degradation

Identifier: LIPAS-PWY
Synonyms: triacylglyceride degradation; triacylglycerol hydrolysis; lipolysis
Pathway class: Fatty Acid and Lipid Degradation
Linked pathways: glycerol -> glycerol degradation I
Evidence: author statement, experimental
References: PMID 16473965

Summary:
Triacylglycerol (TAG) degradation is critical to many plants for which lipids rather than carbohydrates are the major seed storage reserves. The breakdown of the seed storage lipid provides carbon skeletons and energy that can drive postgerminative plant growth before the plant root system and photosynthetic capacity are fully established. 

TAG degradation occurs in the seed oil body where TAG is deposited and stored. The liberated free fatty acids are transported to glyoxysomes where they are converted to acetyl-CoAs via the beta oxidation pathway (fatty acid β-oxidation II (peroxisome)). The acetyl-CoAs are eventually converted to carbohydrates via glyoxylate cycle (superpathway of glyoxylate cycle and fatty acid degradation). It is generally thought that the hydrolytic attack of TAG primarily occurs at the sn-1 or sn-3 positions but not the sn-2 position. Sn-2 monoacylglycerols are naturally racemized to sn-1 monoacylglycerols to be completely hydrolyzed by monoacylglycerol lipases (pg255 in).

Despite the importance of the pathway for plants, there is still not much known about the plant enzymes and genes of the pathway, especially di- and mono-acylglycerol lipases. To date, only an Arabidopsis triacylglycerol lipase has been biochemically and genetically proven to play a role in the breakdown of seed storage TAG during seed germination.
